Organism: Homo sapiens
Source: PhosphoSitePlus regulatory sites

Modified sites with a known effect (4):
- Y597 phosphorylation: NTEQRNVyKDLRQIE | domain PH | function: molecular association, regulation; intracellular localization; enzymatic activity, inhibited | process: cell differentiation, inhibited; cytoskeletal reorganization; endocytosis, inhibited | protein binding: DYN2 (induced) | PMID 33113375
- S764 phosphorylation: LQSASSHsPTPQRRP | function: molecular association, regulation; intracellular localization | process: cell cycle regulation | note: important for cytokinesis; reduces microtubule-binding activity of DYN2 | PMID 20889493; 21195118
- T766 phosphorylation: SASSHSPtPQRRPVS | function: molecular association, regulation | note: reduces microtubule-binding activity of DYN2 | PMID 20889493
- S848 phosphorylation: GIPPGVPsRRPPAAP | function: molecular association, regulation; intracellular localization | protein binding: PIK3C2A (disrupted) | PMID 12205083

Protein: DNM2 (dynamin 2)
Protein type: EC 3.6.5.5; Hydrolase; Microtubule-binding; Motility/polarity/chemotaxis; Vesicle
UniProt: P50570
